Caption: The energy is produced in mitochondria from oxygen and glucose through a cascade of events: glycolysis → pyruvate decarboxylation → citric-acid cycle → oxidative phosphorylation. During glycolysis, glucose in the cytosol is broken down into pyruvate. In the anaerobic pathway, pyruvate is converted into lactate, while in the high-energy production aerobic pathway, pyruvate is converted to acetyl-coenzyme A, which enters the citric acid cycle. Acetyl-coenzyme A is first converted to citrate, then to α-ketoglutarate; α-ketoglutarate converts to succinyl-coenzyme A, and then succinate; succinate is transformed to fumarate, and then malate; malate is converted to oxaloacetate. The process of oxidative phosphorylation uses NADH2 and FADH2, produced in the glycolysis and in the acid citric cycle. NADH2 and FADH2 transfer electrons to the ETC, where oxidative phosphorylation occurs. NADH+H transfers the electrons to the complex I of ETC, while the FADH2 produced in mitochondrial matrix carries electrons to ETC complex II. The electrons pass from ETC complex I and complex II to coenzyme Q, and then to ETC complex III, and eventually to complex IV, where they are combined with O2 to generate H2O. In each electron passage, there is energy production and hydrogen ions are transported to the intermembrane space, generating an electrochemical gradient. Through ETC complex V the hydrogen ions go back to matrix using the electrochemical gradient to produce ATPs.ETC: Electron transport chain.
Paper: Targeting mitochondrially mediated plasticity to develop improved therapeutics for bipolar disorder. Rafael T de Sousa, et al. Expert Opin Ther Targets. ;18(10):1131-1147. PMC4180305, F1
Pathway figure: Targeting mitochondrially mediated plasticity to develop improved therapeutics for bipolar disorder
